14 reactions in ModelSEED biochemistry, ordered through shared intermediates.

1. glucuronyl-galactosyl-proteoglycan 4-alpha-N-acetylglucosaminyltransferase (rxn17572): UDP-N-acetylglucosamine + GlcA-Gal-Gal-Xyl-Proteins <=> UDP + H+ + GlcNAc-GlcA-Gal-Gal-Xyl-Protein. EC 2.4.1.223
2. unnamed reaction (rxn43750): UDPglucuronate + GlcNAc-GlcA-Gal-Gal-Xyl-Protein <=> UDP + H+. EC 2.4.1.225
3. polyglucuronate epimerase (rxn18978): Heparan-sulfate-D-glucuronate <=> Heparan-sulfate-L-iduronate. EC 5.1.3.17
4. [heparan sulfate]-uronosyl-2-O-sulfotransferase (rxn21943): 3-phosphoadenylylsulfate + Heparan-sulfate-L-iduronate <=> Adenosine 3-5-bisphosphate + H+ + Heparan-sulfate-L-IdoA-2S. EC 2.8.2.-
5. heparan sulfate N-deacetylase (rxn21941): H2O + Heparan-NAc-Glc <=> Acetate + HEPARIN-GLUCOSAMINE. EC 3.1.1.-
6. Glucosaminyl 3-O-sulfotransferase 3 (rxn17736): 3-phosphoadenylylsulfate + HEPARIN-GLUCOSAMINE <=> Adenosine 3-5-bisphosphate + H+ + HEPARIN-GLUCOSAMINE-3-O-SULFATE. EC 2.8.2.30
7. unnamed reaction (rxn41173): UDP-N-acetylglucosamine + GlcA-GlcNAc-GlcA-Gal-Gal-Xyl-Protein <=> UDP + H+ + GlcNAc-GlcA-GlcNAc-GlcA-Gal-Gal-Xyl-Core. EC 2.4.1.224
8. unnamed reaction (rxn44867): GlcNAc-GlcA-GlcNAc-GlcA-Gal-Gal-Xyl-Core <=> Heparan
9. alpha-N-acetylglucosaminyltransferase II glucuronyl-N-acetylglucosaminylproteoglycan alpha-1,4-N-acetylglucosaminyltransferase (rxn17573): UDP-N-acetylglucosamine + Heparan-glucuronate-terminal <=> UDP + H+ + Heparan-NAc-glucosaminide. EC 2.4.1.224
10. N-acetylglucosaminyl-proteoglycan 4-beta-glucuronosyltransferase (rxn17575): UDPglucuronate + Heparan-NAc-glucosaminide <=> UDP + Heparan-glucuronate-terminal. EC 2.4.1.225
11. heparan sulfate D-glucosaminyl 3-O-sulfotransferase (rxn17734): 3-phosphoadenylylsulfate + Heparan-sulfate-D-GlcNS <=> Adenosine 3-5-bisphosphate + H+ + Heparan-sulfate-3-N-disulfate. EC 2.8.2.23, 2.8.2.29
12. heparan sulfate N-sulfotransferase (rxn19888): 3-phosphoadenylylsulfate + HEPARIN-GLUCOSAMINE <=> Adenosine 3-5-bisphosphate + 2 H+ + Heparan-sulfate-D-GlcNS. EC 2.8.2.8
13. [heparan-sulfate]-6-O-sulfotransferase (rxn21949): 3-phosphoadenylylsulfate + Heparan-sulfate-D-GlcNS <=> Adenosine 3-5-bisphosphate + H+ + Heparan-GlcN-6-N-bisulfate. EC 2.8.2.-
14. RXN-11563.c (rxn21951): 3-phosphoadenylylsulfate + Heparan-GlcN-6-N-bisulfate <=> Adenosine 3-5-bisphosphate + Heparan-Glc-N-3-6-trisulfate. EC 2.8.2.-

These steps belong to the MetaCyc pathway heparan sulfate biosynthesis (late stages).
Classes: Glycosaminoglycan Biosynthesis; Polysaccharide Biosynthesis; Glycan Biosynthesis; Glycan Pathways; Carbohydrate Biosynthesis
Contained in: heparan sulfate biosynthesis